Organism: Mus musculus
Source: CORUM 5.0

Subunits:
- Ets2
- Smarca4
- Smarcb1
- Smarce1

Complex: Ets2-Smarca4-Smarcb1-Smarce1 complex